Pathway figure: Metformin attenuates cadmium-induced neuronal apoptosis in vitro via blocking ROS-dependent PP5/AMPK-JNK signaling pathway
Paper: Metformin attenuates cadmium-induced neuronal apoptosis in vitro via blocking ROS-dependent PP5/AMPK-JNK signaling pathway. Xiaoling Chen, et al. Neuropharmacology. ;175:108065-108065. PMC7492486, F10
Text mining of the figure suggests these Homo sapiens genes: PPP5C, TFPI2, MAPK8, MAPK9, MAPK10, PRKAA1, PRKAA2, PRKAB1, PRKAB2, PRKAG1, PRKAG2, PRKAG3

Caption: A graphical model of how metformin protects against Cd-induced neuronal apoptosis. Metformin attenuates Cd-elicited neuronal apoptosis by preventing mitochondrial ROS inactivation of PP5 and AMPK, thus suppressing activation of JNK pathway.
